Model showing the effects of PP2A in SLE T-cells
The Catalytic Subunit of Protein Phosphatase 2A (PP2Ac) Promotes DNA Hypomethylation by Suppressing the Phosphorylated Mitogen-activated Protein Kinase/Extracellular Signal-regulated Kinase (ERK) Kinase (MEK)/Phosphorylated ERK/DNMT1 Protein Pathway in T-cells from Controls and Systemic Lupus Erythematosus Patients. Katsue Sunahori, et al. J Biol Chem. 2013 Jul 26;288(30):21936-21944. PMC3724648, FIGURE 6

Model showing the effects of PP2A in SLE T-cells. In addition to dephosphorylating and activating SP-1 (resulting in increased CREM activity) and dephosphorylating Elf1 (resulting in decreased CD3ζ transcription), increased PP2A expression and activity dephosphorylate MEK, resulting in decreased ERK phosphorylation and decreased DNMT1 activity and DNA methylation. CREB, cAMP response element-binding protein.

Automatic matches of the figure's words to Homo sapiens gene names (unchecked): SP1, ELF1, EIF1, DNMT1, CD70, ICAM1
